Text mining of the figure suggests these Homo sapiens genes: STAT3, MIR342, CDK6, CDK4, MDM2, BCL2, BAX, CCND1
Text mining of the figure suggests these Mus musculus genes: Stat3, Mir342, Cdk6, Cdk4, di, Mdm2, Bcl2, Bax, Mir218, Ccnd1

Caption: Schematic representation of apoptosis inhibition by AKT signaling pathway and its downstream effectors. Akt activates MDM2, which inhibits p53 via binding to this protein. P53 is a tumor suppressor that induces apoptosis by activating some downstream as p21 and BAX. Akt activation can trigger the IKKB, which decreases IκB as an inhibitor of NF-κB. IκB reduction allows NF-κB to move to the nucleus and activate the transcription of cell survival and apoptosis inhibitors, including the surviving and Bcl2 family
Paper: The Role of Micro RNAs in Regulating PI3K/AKT Signaling Pathways in Glioblastoma. Roshanak Ghaffarian Zirak, et al. Iran J Pathol. 2022 Spring;17(2):122-136. PMC9013863, F4
Pathway figure: Micro RNAs in Regulating PI3K/AKT Signaling Pathways in Glioblastoma
